Ortholog: RNA-binding protein NOB1
KEGG ortholog K11883
Symbol: NOB1

[Pathways]
  Ribosome biogenesis in eukaryotes (map03008)

[Functional classification]
  KEGG Orthology (KO) > Brite Hierarchies > Protein families: genetic information processing > Ribosome biogenesis
  KEGG Orthology (KO) > Brite Hierarchies > Protein families: genetic information processing > Proteasome
  Ribosome biogenesis > Eukaryotic type > Pre-40S particles > Export and cytoplasmic maturation factors
  Proteasome > Eukaryotic proteasome > Assembling factors > Other assembling factors

[Genes in model organisms]
  Homo sapiens (human): NOB1
  Mus musculus (house mouse): Nob1
  Drosophila melanogaster (fruit fly): CG2972
  Caenorhabditis elegans (nematode): Y54E10BR.4
  Saccharomyces cerevisiae (budding yeast): NOB1
  Arabidopsis thaliana (thale cress): AT5G41190
  Rattus norvegicus (rat): Nob1
  Danio rerio (zebrafish): nob1
  Schizosaccharomyces pombe (fission yeast): nob1
  Oryza sativa japonica (Japanese rice): 4328064

[Cross-references]
  COG: COG1439

[References]
  Tone Y and Toh-E A. Nob1p is required for biogenesis of the 26S proteasome and degraded upon its maturation in Saccharomyces cerevisiae. Genes Dev 16:3142-57 (2002) doi:10.1101/gad.1025602
  Fatica A et al. PIN domain of Nob1p is required for D-site cleavage in 20S pre-rRNA. RNA 10:1698-701 (2004) doi:10.1261/rna.7123504
